Transport systems of one family in the Transporter Classification Database (Ribosomally synthesized protein/peptide toxins/agonists that target channels and carriers).

P-type conotoxin of 88 aas
  Example: Conotoxin of Conus gloriamaris [Animals (mollusca)]
  Protein: Q9GU57 - Conotoxin Gm9.1 - Conus gloriamaris (Glory-of-the-Sea cone) - 1 TMS - Secreted
  Structures: 1IXT, 2MSO

Conotoxin Rg9.1 of 90 aas.
  Example: Conotoxin Rg9.1 of Conus regius [Animals (Mollusca)]
  Protein: Q8I6V7 - Conotoxin Rg9.1 - Conus regius (Crown cone) - 1 TMS - Secreted

Conotoxin of 27 aas
  Example: Conotoxin of Conus amadis [Animals (Mollusca)]
  Protein: P83390 - Conotoxin - Conus amadis (Amadis cone) - Secreted

Conotoxin of 73 aas (Pi et al. 2006).
  Example: Conotoxin of Conus litteratus [Animals (Mollusca)]
  Protein: Q2I2P4 - Conotoxin Lt9a - Conus litteratus (Lettered cone) - 1 TMS - Secreted

Together, these records describe The P-Conotoxin Cystine Knot (P-CCK) Family (TC 8.B.22).